kievitone detoxification (MetaCyc pathway; reactions matched in BKMS-react)

- kievitone hydratase (EC 4.2.1.95): kievitone hydrate = kievitone + H2O
   note: natural substrates
   ids: KEGG R03622; MetaCyc KIEVITONE-HYDRATASE-RXN; BRENDA BR48344
Gene names in square brackets are Swiss-Prot proteins with that EC number.